CNN2 (Homo sapiens): relations recorded in PhosphoSitePlus

CNN2 has its phosphorylation controlled by SRC [PMID 18698806, 20190765, 22461510, 22964225, 25159151, 25884760].